A compound

Properties
Formula: C30H48O2
Exact mass: 440.3654
Mol weight: 440.70

Reactions
Cucurbitadienol + 2 [Reduced NADPH---hemoprotein reductase] + 2 Oxygen <=> this compound + 2 [Oxidized NADPH---hemoprotein reductase] + 3 H2O (R12007, EC 1.14.14.71)
11-Hydroxycucurbitadienol + [Reduced NADPH---hemoprotein reductase] + Oxygen <=> this compound + [Oxidized NADPH---hemoprotein reductase] + 2 H2O (R12009, EC 1.14.14.71)
this compound + [Reduced NADPH---hemoprotein reductase] + Oxygen <=> 11-Carbonyl-20beta-hydroxycucurbitadienol + [Oxidized NADPH---hemoprotein reductase] + H2O (R12831, EC 1.14.14.-)

Pathways
Biosynthesis of various alkaloids (map00996)
Biosynthesis of secondary metabolites (map01110)

Classification
Lipids > ST  Sterol lipids > ST01 Sterols > ST0101 Cholesterol and derivatives

Name of this compound: 11-Oxocucurbitadienol
KEGG compound C21841
Also called: 3beta-Hydroxycucurbita-7,24-dien-11-one

Cross-references
PubChem: 375580934
